Pathway: 7,8-dihydroneopterin triphosphate biosynthesis
Organism: Escherichia coli (strain SMS-3-5 / SECEC)

Class: Cofactor biosynthesis

Sub-pathway: 7,8-dihydroneopterin triphosphate from GTP
Step 1 of 1: GTP cyclohydrolase 1, gene folE (EcSMS35_2300), UniProt B1LKQ0, EC 3.5.4.16
  GTP + H2O = 7,8-dihydroneopterin 3'-triphosphate + formate + H(+) [RHEA:17473]
  Evidence for the pathway: by sequence model
